Malonyl-CoA biosynthesis in Streptococcus pyogenes serotype M28 (strain MGAS6180)

Class: Lipid metabolism

Sub-pathway: malonyl-CoA from acetyl-CoA
Step 1 of 1: Acetyl-coenzyme A carboxylase carboxyl transferase subunit beta, gene accD (M28_Spy1474), UniProt Q48RS6, EC 2.1.3.15
  N(6)-carboxybiotinyl-L-lysyl-[protein] + acetyl-CoA = N(6)-biotinyl-L-lysyl-[protein] + malonyl-CoA [RHEA:54728]
  Cofactors: Zn(2+)
  Location: Cytoplasm
  Function: Component of the acetyl coenzyme A carboxylase (ACC) complex. Biotin carboxylase (BC) catalyzes the carboxylation of biotin on its carrier protein (BCCP) and then the CO(2) group is transferred by the transcarboxylase to acetyl-CoA to form malonyl-CoA.
  Evidence for the pathway: by sequence model
